Pathway figure: Ingenuity Pathway Analysis of genes positively regulated by unliganded GR
Paper: Expression microarray identifies the unliganded glucocorticoid receptor as a regulator of gene expression in mammary epithelial cells. Heather D Ritter, et al. BMC Cancer. 2014;14:275-275. PMC4021255, F4
Possible Homo sapiens genes, matched automatically to the figure's text: C3, ID2, PRLR, AICDA, STAT5B, STAT5A, PSMB9, CCND2, TMSB4X, TMSB10, OASL, NR3C1, P2RY6, COLEC12, IRF9, CP, CH25H, CD74, SP100, DNASE2, USP18, RTP4

Caption: Ingenuity Pathway Analysis of genes positively regulated by unliganded GR. IPA identified this hub as a top signaling network among candidate genes downregulated in EPH-4 shGR-19 compared to EV-50 (IPA network score = 41) i.e. positively regulated by GR. This network was associated with dermatological diseases and conditions, inflammatory disease, and neurological disease. Annotation of IPA network shapes and molecular relationships as specified in Figure .
